EC 3.5.99.7: 1-aminocyclopropane-1-carboxylate deaminase (BRENDA) (part 4 of 6)
Reaction: 1-aminocyclopropane-1-carboxylate + H2O = 2-oxobutanoate + NH3

Protein in Methylobacterium fujisawaense: inoculation of Brassica campestris [Madhaiyan 2006]; A0A346M1B0 [Ekimova 2018]
Function in Methylobacterium fujisawaense: evolution (distribution of 1-aminocyclopropane-1-carboxylate deaminase genes among type species of the genus Methylobacterium, overview) [Ekimova 2018]
Cloning in Methylobacterium fujisawaense: gene acdS, DNA and amino acid sequence determination and analysis, genotyping and phylogenetic analysis [Ekimova 2018]
Application in Methylobacterium fujisawaense: agriculture (inoculation of Brassica campestris with Methylobacterium fujisawaense results in lower levels of 1-aminocyclopropane-1-carboxylate in the tissues of seeds due to bacterial enzyme activity. Activity of plant 1-aminocyclopropane-1-carboxylate remains lower in treated seedlings leading to lowered ethylene in plants and preventing ethylene inhibition of root elongation) [Madhaiyan 2006]
Names used in Methylobacterium fujisawaense: ACC deaminase [Ekimova 2018]; AcdS [Ekimova 2018]

Protein in Methylobacterium oryzae CBMB20 / DSM 18207: isolated from stem tissues of Oryza sativa [Madhaiyan 2007a]; isolated from stem of Oryza sativa [Madhaiyan 2007b]; studied in [Chinnadurai 2009]
Natural substrates and products in Methylobacterium oryzae CBMB20 / DSM 18207: 1-aminocyclopropane-1-carboxylate + H2O -> 2-oxobutyrate + NH3 [Madhaiyan 2007a]; 1-aminocyclopropane-1-carboxylate + H2O -> 2-oxobutyrate + NH3 (the substrate is the direct precursor of ethylene, which is a key component in regulation of root elongation in plants, e.g. Brassica campestris, inoculation of ACC deaminase-containing Methylobacterium oryzae sequesters 1-aminocyclopropane-1-carboxylate exuded from roots. The inhibitory actions of exogenous additions of auxins cannot be ameliorated by bacterial inoculation that reduces ethylene concentration in canola seedlings, overview) [Madhaiyan 2007b]
Substrates and products in Methylobacterium oryzae CBMB20 / DSM 18207: 1-aminocyclopropane-1-carboxylate + H2O -> 2-oxobutyrate + NH3 [Madhaiyan 2007b]; 1-aminocyclopropane-1-carboxylate + H2O -> 2-oxobutanoate + NH3 [Chinnadurai 2009]

Protein in Aspergillus luchuensis: AKAW2_71024A (A0A146F5M2), AKAW2_40586S (A0A146FQ66) [Pramanik 2022]
Molecular weight in Aspergillus luchuensis: 40140 Da [Pramanik 2022]; 49480 Da [Pramanik 2022]
pI in Aspergillus luchuensis: 6.28 [Pramanik 2022]; 6.34 [Pramanik 2022]
Names used in Aspergillus luchuensis: ACC deaminase [Pramanik 2022]; ACCD [Pramanik 2022]

Protein in Paraburkholderia phytofirmans: isolated from surface-sterilized onion roots, strain shows high enzyme activity and is able to establish rhizosphere and endophytic populations associated with various plants [Sessitsch 2005]; acdS (B2TBV3) [Onofre-Lemus 2009]
Substrates and products in Paraburkholderia phytofirmans: 1-aminocyclopropane-1-carboxylate + H2O -> 2-oxobutanoate + NH3 [Onofre-Lemus 2009]
Cofactors in Paraburkholderia phytofirmans: pyridoxal 5'-phosphate [Onofre-Lemus 2009]
Application in Paraburkholderia phytofirmans: agriculture (Burkholderia phytofirmans sp. nov. isolated from surface-sterilized onion roots, shows high enzyme activity and is able to establish rhizosphere and endophytic populations associated with various plants) [Sessitsch 2005]
Names used in Paraburkholderia phytofirmans: ACC deaminase [Onofre-Lemus 2009]

Protein in Methylobacterium sp.: studied in [Chinnadurai 2009]
Substrates and products in Methylobacterium sp.: 1-aminocyclopropane-1-carboxylate + H2O -> 2-oxobutanoate + NH3 [Chinnadurai 2009]
Specific activity in Methylobacterium sp.: 0.0074 µmol/min/mg (pH and temperature not specified in the publication) [Chinnadurai 2009]
Function in Methylobacterium sp.: physiological function (ACC deaminase producing bacterial inoculants enhance shoot and root length of rice) [Chinnadurai 2009]
Names used in Methylobacterium sp.: ACC deaminase [Chinnadurai 2009]; ACCD [Chinnadurai 2009]

Protein in Phytophthora sojae: PHYSODRAFT_566503 (G5AFQ7) [Singh 2012]
Function in Phytophthora sojae: phylogenetic analysis, structure modeling, and rigid ligand docking of ACC deaminase, coenzyme-substrate docking, overview [Singh 2012]
Subunits in Phytophthora sojae: ACCD consists of mixed alpha/beta motifs and probable loops, computational structural modeling and rigid ligand docking of ACC deaminase, overview. The catalytic site is located in a homotetrameric structure open to opposite directions separated by about 37.97 A distance arranged around central axis [Singh 2012]
Cloning in Phytophthora sojae: DNA and amino acid sequence determination and analysis, sequence compariosn and phylogenetic analysis [Singh 2012]
Names used in Phytophthora sojae: ACC deaminase [Singh 2012]; ACCD [Singh 2012]

Protein in Bradyrhizobium japonicum: acdS (Q89XR6) [Nascimento 2014]
Natural substrates and products in Bradyrhizobium japonicum: 1-aminocyclopropane-1-carboxylate + H2O -> 2-oxobutanoate + NH3 [Nascimento 2014]
Substrates and products in Bradyrhizobium japonicum: D-serine + H2O -> ? [Nascimento 2014]; beta-chloro-D-alanine is not a functional substrate [Nascimento 2014]
Names used in Bradyrhizobium japonicum: ACC deaminase [Nascimento 2014]; AcdS [Nascimento 2014]

Protein in uncultured bacterium: isolated from rhizosphere soil samples from four maize inbred lines, i.e. Oh43, MS71, M37W, and NC358 [Jin 2016]
Function in uncultured bacterium: evolution (library screening and genotyping of rhizosphere soli isolates, sequence comparisons and phylogenetic analysis, overview) [Jin 2016]; identification of a specific ACC deaminase domain region (ACCD-DR) that, when PCR amplified from the soil, produces a variant pool that can be swapped into functional plasmids carrying ACC deaminase-encoding genes. Functional clones of ACC deaminase are selected for in a competition assay based on their capacity to provide nitrogen to Escherichia coli in vitro. Structure-function analysis [Jin 2016]
Cloning in uncultured bacterium: identification of a specific ACC deaminase domain region (ACCD-DR) that, when PCR amplified from the soil, produces a variant pool that can be swapped into functional plasmids carrying ACC deaminase-encoding genes. The ACC deaminase domain regions are recombinantly expressed in Escherichia coli. Functional clones of ACC deaminase are selected for in a competition assay based on their capacity to provide nitrogen to Escherichia coli in vitro, DNA and amino acid sequence determination and analysis [Jin 2016]
Names used in uncultured bacterium: ACC deaminase [Jin 2016]; ACCD [Jin 2016]

Protein in Acinetobacter baumannii / Acinetobacter bereziniae / Acinetobacter calcoaceticus / Acinetobacter sp. / Alcaligenes faecalis / Atlantibacter hermannii / Chryseobacterium jejuense / Chryseobacterium sp. / Citrobacter sp. / Enterobacter asburiae / Enterobacter ludwigii / Enterobacter sp. / Flavobacterium sp. / Klebsiella oxytoca / Klebsiella pneumoniae / Klebsiella sp. / Klebsiella variicola / Stenotrophomonas maltophilia: studied in [Gontia-Mishra 2017]
Natural substrates and products in Acinetobacter baumannii / Acinetobacter bereziniae / Acinetobacter calcoaceticus / Acinetobacter sp. / Alcaligenes faecalis / Atlantibacter hermannii / Chryseobacterium jejuense / Chryseobacterium sp. / Citrobacter sp. / Enterobacter asburiae / Enterobacter ludwigii / Enterobacter sp. / Flavobacterium sp. / Klebsiella oxytoca / Klebsiella pneumoniae / Klebsiella sp. / Klebsiella variicola / Stenotrophomonas maltophilia: 1-aminocyclopropane-1-carboxylate + H2O -> 2-oxobutanoate + NH3 [Gontia-Mishra 2017]
Function in Acinetobacter baumannii / Acinetobacter bereziniae / Acinetobacter calcoaceticus / Acinetobacter sp. / Alcaligenes faecalis / Atlantibacter hermannii / Chryseobacterium jejuense / Chryseobacterium sp. / Citrobacter sp. / Enterobacter asburiae / Enterobacter ludwigii / Enterobacter sp. / Flavobacterium sp. / Klebsiella oxytoca / Klebsiella pneumoniae / Klebsiella sp. / Klebsiella variicola / Stenotrophomonas maltophilia: evolution (ACC deaminase producing plant growth promoting rhizobacteria (PGPR) are isolated from the rhizosphere of Triticum aestivum var. Lok-1 and identified using 16S rRNA gene sequence analysis. Isolates are evaluated for various direct and indirect plant growth promoting (PGP) traits. 38 ACC deaminase producing PGPR are isolated which belonged to 12 distinct genera and falling into four phyla gamma-proteobacteria, beta-proteobacteria, Flavobacteria and Firmicutes. Klebsiella sp. is the most abundant genera and followed by Enterobacter sp.) [Gontia-Mishra 2017]; metabolism (all the PGPR isolates register phosphate and zinc solubilization accompanied by drop in pH of the medium) [Gontia-Mishra 2017]
Cloning in Acinetobacter baumannii / Acinetobacter bereziniae / Acinetobacter calcoaceticus / Acinetobacter sp. / Alcaligenes faecalis / Atlantibacter hermannii / Chryseobacterium jejuense / Chryseobacterium sp. / Citrobacter sp. / Enterobacter asburiae / Enterobacter ludwigii / Enterobacter sp. / Flavobacterium sp. / Klebsiella oxytoca / Klebsiella pneumoniae / Klebsiella sp. / Klebsiella variicola / Stenotrophomonas maltophilia: gene acdS, DNA and amino acid sequence determination and analysis, genotyping [Gontia-Mishra 2017]
Names used in Acinetobacter baumannii / Acinetobacter bereziniae / Acinetobacter calcoaceticus / Acinetobacter sp. / Alcaligenes faecalis / Atlantibacter hermannii / Chryseobacterium jejuense / Chryseobacterium sp. / Citrobacter sp. / Enterobacter asburiae / Enterobacter ludwigii / Enterobacter sp. / Flavobacterium sp. / Klebsiella oxytoca / Klebsiella pneumoniae / Klebsiella sp. / Klebsiella variicola / Stenotrophomonas maltophilia: ACC deaminase [Gontia-Mishra 2017]

Protein in Empedobacter brevis: EB1_29450 (A0A511NK22) [Gontia-Mishra 2017]
Natural substrates and products in Empedobacter brevis: 1-aminocyclopropane-1-carboxylate + H2O -> 2-oxobutanoate + NH3 [Gontia-Mishra 2017]
Function in Empedobacter brevis: evolution (ACC deaminase producing plant growth promoting rhizobacteria (PGPR) are isolated from the rhizosphere of Triticum aestivum var. Lok-1 and identified using 16S rRNA gene sequence analysis. Isolates are evaluated for various direct and indirect plant growth promoting (PGP) traits. 38 ACC deaminase producing PGPR are isolated which belonged to 12 distinct genera and falling into four phyla gamma-proteobacteria, beta-proteobacteria, Flavobacteria and Firmicutes. Klebsiella sp. is the most abundant genera and followed by Enterobacter sp.) [Gontia-Mishra 2017]; metabolism (all the PGPR isolates register phosphate and zinc solubilization accompanied by drop in pH of the medium) [Gontia-Mishra 2017]
Cloning in Empedobacter brevis: gene acdS, DNA and amino acid sequence determination and analysis, genotyping [Gontia-Mishra 2017]
Names used in Empedobacter brevis: ACC deaminase [Gontia-Mishra 2017]

Protein in Colletotrichum siamense: A0A9P5ET91 [Pramanik 2022]
Molecular weight in Colletotrichum siamense: 39600 Da [Pramanik 2022]; 40370 Da [Pramanik 2022]
pI in Colletotrichum siamense: 6.01 [Pramanik 2022]; 7.76 [Pramanik 2022]
Names used in Colletotrichum siamense: ACCD [Pramanik 2022]

Protein in Pseudomonas sp. ACP: acdS (Q00740) [Karthikeyan 2004]; studied in [Nonaka 2008, Thibodeaux 2011]
Natural substrates and products in Pseudomonas sp. ACP: 1-aminocyclopropane-1-carboxylate + H2O -> 2-oxobutyrate + NH3 [Nonaka 2008]; 1-aminocyclopropane-1-carboxylate + H2O -> 2-oxobutanoate + NH3 [Thibodeaux 2011]
Substrates and products in Pseudomonas sp. ACP: 1-aminocyclopropane-1-carboxylate + H2O -> 2-oxobutanoate + NH3 (the pyridoxal 5'-phosphate-dependent enzyme cleaves the cyclopropane ring of ACC, to give 2-oxobutyric acid and ammonia as products. The pKa of the conserved active site residue, Tyr294, is lowered by a hydrogen bonding interaction with a second conserved residue, Tyr268. This allows Tyr294 to deprotonate the incoming amino group of ACC to initiate the aldimine exchange reaction between ACC and the pyridoxal 5'-phosphate coenzyme and also likely helps to activate Tyr294 for a role as a nucleophile to attack and cleave the cyclopropane ring of the substrate. The Calpha-Cbeta bond cleavage step in the chemical mechanism is at least partially rate-limiting under kcat/Km conditions and is likely preceded in the mechanism by a partially rate-limiting step involving the conversion of a stable gem-diamine intermediate into a reactive external aldimine intermediate that is poised for cyclopropane ring cleavage) [Thibodeaux 2011]

Protein in Methylobacterium brachiatum: A0A346M1A9 [Ekimova 2018]
Function in Methylobacterium brachiatum: evolution (distribution of 1-aminocyclopropane-1-carboxylate deaminase genes among type species of the genus Methylobacterium, overview) [Ekimova 2018]
Cloning in Methylobacterium brachiatum: gene acdS, DNA and amino acid sequence determination and analysis, genotyping and phylogenetic analysis [Ekimova 2018]
Names used in Methylobacterium brachiatum: ACC deaminase [Ekimova 2018]; AcdS [Ekimova 2018]

Protein in Methylobacterium gnaphalii: A0A512JJT7 [Ekimova 2018]
Function in Methylobacterium gnaphalii: evolution (distribution of 1-aminocyclopropane-1-carboxylate deaminase genes among type species of the genus Methylobacterium, overview) [Ekimova 2018]
Cloning in Methylobacterium gnaphalii: gene acdS, DNA and amino acid sequence determination and analysis, genotyping and phylogenetic analysis [Ekimova 2018]
Names used in Methylobacterium gnaphalii: ACC deaminase [Ekimova 2018]; aspB [Ekimova 2018]

Protein in Methylobacterium goesingense: A0A2H4NI51 [Ekimova 2018]
Function in Methylobacterium goesingense: evolution (distribution of 1-aminocyclopropane-1-carboxylate deaminase genes among type species of the genus Methylobacterium, overview) [Ekimova 2018]
Cloning in Methylobacterium goesingense: gene acdS, DNA and amino acid sequence determination and analysis, genotyping and phylogenetic analysis [Ekimova 2018]
Names used in Methylobacterium goesingense: ACC deaminase [Ekimova 2018]; AcdS [Ekimova 2018]

Protein in Methylobacterium gregans: A0A2H4NI69 [Ekimova 2018]
Function in Methylobacterium gregans: evolution (distribution of 1-aminocyclopropane-1-carboxylate deaminase genes among type species of the genus Methylobacterium, overview) [Ekimova 2018]
Cloning in Methylobacterium gregans: gene acdS, DNA and amino acid sequence determination and analysis, genotyping and phylogenetic analysis [Ekimova 2018]
Names used in Methylobacterium gregans: ACC deaminase [Ekimova 2018]; AcdS [Ekimova 2018]

Protein in Methylobacterium longum: A0A2H4NI68 [Ekimova 2018]
Function in Methylobacterium longum: evolution (distribution of 1-aminocyclopropane-1-carboxylate deaminase genes among type species of the genus Methylobacterium, overview) [Ekimova 2018]
Cloning in Methylobacterium longum: gene acdS, DNA and amino acid sequence determination and analysis, genotyping and phylogenetic analysis [Ekimova 2018]
Names used in Methylobacterium longum: ACC deaminase [Ekimova 2018]; AcdS [Ekimova 2018]

Protein in Methylobacterium marchantiae: A0A2H4NI67 [Ekimova 2018]
Function in Methylobacterium marchantiae: evolution (distribution of 1-aminocyclopropane-1-carboxylate deaminase genes among type species of the genus Methylobacterium, overview) [Ekimova 2018]
Cloning in Methylobacterium marchantiae: gene acdS, DNA and amino acid sequence determination and analysis, genotyping and phylogenetic analysis [Ekimova 2018]
Names used in Methylobacterium marchantiae: ACC deaminase [Ekimova 2018]; AcdS [Ekimova 2018]

Protein in Methylobacterium mesophilicum: A0A2H4NI93 [Ekimova 2018]
Function in Methylobacterium mesophilicum: evolution (distribution of 1-aminocyclopropane-1-carboxylate deaminase genes among type species of the genus Methylobacterium, overview) [Ekimova 2018]
Cloning in Methylobacterium mesophilicum: gene acdS, DNA and amino acid sequence determination and analysis, genotyping and phylogenetic analysis [Ekimova 2018]
Names used in Methylobacterium mesophilicum: ACC deaminase [Ekimova 2018]; AcdS [Ekimova 2018]

Protein in Methylobacterium tardum: A0A346M1B1 [Ekimova 2018]
Function in Methylobacterium tardum: evolution (distribution of 1-aminocyclopropane-1-carboxylate deaminase genes among type species of the genus Methylobacterium, overview) [Ekimova 2018]
Cloning in Methylobacterium tardum: gene acdS, DNA and amino acid sequence determination and analysis, genotyping and phylogenetic analysis [Ekimova 2018]
Names used in Methylobacterium tardum: ACC deaminase [Ekimova 2018]; AcdS [Ekimova 2018]

Protein in Variovorax guangxiensis: sp. nov., isolated from rhizosphere of banana plants cultivated in Guangxi province, China [Gao 2015]
Natural substrates and products in Variovorax guangxiensis: 1-aminocyclopropane-1-carboxylate + H2O -> 2-oxobutanoate + NH3 [Gao 2015]
Function in Variovorax guangxiensis: using ACC deaminase-producing bacteria in association with plants subjected to a wide range of different kinds of biotic and abiotic stresses can enhance plant tolerance to the stresses [Gao 2015]
Cloning in Variovorax guangxiensis: gene acdS, phylogenetic analysis [Gao 2015]
Names used in Variovorax guangxiensis: ACC deaminase [Gao 2015]

Protein in Beauveria bassiana: BBA_04627 (J4UNM5) [Pramanik 2022]
Molecular weight in Beauveria bassiana: 37190 Da [Pramanik 2022]
pI in Beauveria bassiana: 5.7 [Pramanik 2022]
Names used in Beauveria bassiana: ACC deaminase [Pramanik 2022]; ACCD [Pramanik 2022]

Protein in Blastomyces gilchristii: BDBG_04423 (A0A179UN76) [Pramanik 2022]
Molecular weight in Blastomyces gilchristii: 29660 Da [Pramanik 2022]
pI in Blastomyces gilchristii: 10.06 [Pramanik 2022]
Names used in Blastomyces gilchristii: ACC deaminase [Pramanik 2022]; ACCD [Pramanik 2022]

Protein in Cadophora sp. DSE1049: A0A2V1CBP9 [Pramanik 2022]
Molecular weight in Cadophora sp. DSE1049: 37510 Da [Pramanik 2022]
pI in Cadophora sp. DSE1049: 5.84 [Pramanik 2022]
Names used in Cadophora sp. DSE1049: ACC deaminase [Pramanik 2022]; ACCD [Pramanik 2022]

Protein in Coccidioides posadasii: E9CTU7 [Pramanik 2022]
Molecular weight in Coccidioides posadasii: 37900 Da [Pramanik 2022]
pI in Coccidioides posadasii: 6.03 [Pramanik 2022]
Names used in Coccidioides posadasii: ACC deaminase [Pramanik 2022]; ACCD [Pramanik 2022]

Protein in Colletotrichum orbiculare: acdS (N4W0I0) [Pramanik 2022]
Molecular weight in Colletotrichum orbiculare: 36220 Da [Pramanik 2022]
pI in Colletotrichum orbiculare: 6.46 [Pramanik 2022]
Names used in Colletotrichum orbiculare: ACC deaminase [Pramanik 2022]; ACCD [Pramanik 2022]

Protein in Colletotrichum trifolii: A0A4R8RIW7 [Pramanik 2022]
Molecular weight in Colletotrichum trifolii: 36050 Da [Pramanik 2022]
pI in Colletotrichum trifolii: 6.46 [Pramanik 2022]
Names used in Colletotrichum trifolii: ACC demainsase [Pramanik 2022]; ACCD [Pramanik 2022]

Protein in Cutaneotrichosporon oleaginosum: CC85DRAFT_266286 (A0A0J1AUJ8) [Pramanik 2022]
Molecular weight in Cutaneotrichosporon oleaginosum: 36320 Da [Pramanik 2022]
pI in Cutaneotrichosporon oleaginosum: 6.19 [Pramanik 2022]
Names used in Cutaneotrichosporon oleaginosum: ACC deaminase [Pramanik 2022]; ACCD [Pramanik 2022]

Protein in Cyberlindnera jadinii: CYBJADRAFT_127754 (A0A1E4S1L4) [Pramanik 2022]
Molecular weight in Cyberlindnera jadinii: 37360 Da [Pramanik 2022]
pI in Cyberlindnera jadinii: 6.09 [Pramanik 2022]
Names used in Cyberlindnera jadinii: ACC deaminase [Pramanik 2022]; ACCD [Pramanik 2022]

Protein in Fusarium agapanthi: A0A9P5BM90 [Pramanik 2022]
Molecular weight in Fusarium agapanthi: 36140 Da [Pramanik 2022]
pI in Fusarium agapanthi: 6.25 [Pramanik 2022]
Names used in Fusarium agapanthi: ACC deaminase [Pramanik 2022]; ACCD [Pramanik 2022]

Protein in Fusarium beomiforme: A0A9P5DZL7 [Pramanik 2022]
Molecular weight in Fusarium beomiforme: 36400 Da [Pramanik 2022]
pI in Fusarium beomiforme: 6.61 [Pramanik 2022]
Names used in Fusarium beomiforme: ACC deaminase [Pramanik 2022]; ACCD [Pramanik 2022]

Protein in Fusarium mundagurra: A0A8H5YI00 [Pramanik 2022]
Molecular weight in Fusarium mundagurra: 69160 Da [Pramanik 2022]
pI in Fusarium mundagurra: 6.04 [Pramanik 2022]
Names used in Fusarium mundagurra: ACC deaminase [Pramanik 2022]; ACCD [Pramanik 2022]

Protein in Fusarium pseudocircinatum: A0A8H5KMN1 [Pramanik 2022]
Molecular weight in Fusarium pseudocircinatum: 40980 Da [Pramanik 2022]
pI in Fusarium pseudocircinatum: 6.1 [Pramanik 2022]
Names used in Fusarium pseudocircinatum: ACC deaminase [Pramanik 2022]; ACCD [Pramanik 2022]

Protein in Fusarium subglutinans: FSUBG_4835 (A0A8H5V4U6) [Pramanik 2022]
Molecular weight in Fusarium subglutinans: 82470 Da [Pramanik 2022]
pI in Fusarium subglutinans: 6.06 [Pramanik 2022]
Names used in Fusarium subglutinans: ACC deaminsase [Pramanik 2022]; ACCD [Pramanik 2022]

Protein in Gloeophyllum trabeum: GLOTRDRAFT_122675 (S7RER0) [Pramanik 2022]
Molecular weight in Gloeophyllum trabeum: 36600 Da [Pramanik 2022]
pI in Gloeophyllum trabeum: 6.51 [Pramanik 2022]
Names used in Gloeophyllum trabeum: ACC deaminase [Pramanik 2022]; ACCD [Pramanik 2022]

Protein in Heliocybe sulcata: A0A5C3MWJ2 [Pramanik 2022]
Molecular weight in Heliocybe sulcata: 36240 Da [Pramanik 2022]
pI in Heliocybe sulcata: 6.76 [Pramanik 2022]
Names used in Heliocybe sulcata: ACC deaminase [Pramanik 2022]; ACCD [Pramanik 2022]

Protein in Metarhizium robertsii: MAA_00311 (E9EMC9) [Pramanik 2022]
Molecular weight in Metarhizium robertsii: 37060 Da [Pramanik 2022]
pI in Metarhizium robertsii: 6.12 [Pramanik 2022]
Names used in Metarhizium robertsii: ACC deaminase [Pramanik 2022]; ACCD [Pramanik 2022]

Protein in Naematelia encephala: A0A1Y2AMI5 [Pramanik 2022]
Molecular weight in Naematelia encephala: 37000 Da [Pramanik 2022]
pI in Naematelia encephala: 6.08 [Pramanik 2022]
Names used in Naematelia encephala: ACC deaminase [Pramanik 2022]; ACCD [Pramanik 2022]

Protein in Pseudomonas putida GR12-2: GR12-2 [Penrose 1997, Jacobson 1994]
Natural substrates and products in Pseudomonas putida GR12-2: 1-aminocyclopropane-1-carboxylate + H2O -> 2-oxobutanoate + NH3 [Penrose 1997]; 1-aminocyclopropane-1-carboxylate + H2O -> 2-oxobutanoate + NH3 (the enzyme is thought to be intimately involved in the mechanism that the bacterium uses to promote root elongation in developing Canola seedlings. The enzyme is inducible by 1-aminocyclopropane-1-carboxylate and contains a basal level of constitutively expressed enzyme activity) [Jacobson 1994]
Substrates and products in Pseudomonas putida GR12-2: 1-aminocyclopropane-1-carboxylate + H2O -> 2-oxobutanoate + NH3 [Jacobson 1994]

Protein in Rhizobium leguminosarum: acdS (Q93AG0) [Ma 2003b]
Natural substrates and products in Rhizobium leguminosarum: 1-aminocyclopropane-1-carboxylate + H2O -> 2-oxobutanoate + NH3 (enzyme enhances nodulation of Pisum sativum, likely by modulating ethylene levels in the plant roots during the early stages of nodule development) [Ma 2003b]
Substrates and products in Rhizobium leguminosarum: 1-aminocyclopropane-1-carboxylate + H2O -> 2-oxobutanoate + NH3 [Ma 2003b]
Variants in Rhizobium leguminosarum: gene-disruption mutant, decreased nodulation efficiency with Pisum sativum [Ma 2003b]

Protein in Burkholderia cenocepacia: acdS (B4EJA6) [Onofre-Lemus 2009]
Substrates and products in Burkholderia cenocepacia: 1-aminocyclopropane-1-carboxylate + H2O -> 2-oxobutanoate + NH3 [Onofre-Lemus 2009]
Cofactors in Burkholderia cenocepacia: pyridoxal 5'-phosphate [Onofre-Lemus 2009]
Names used in Burkholderia cenocepacia: ACC deaminase [Onofre-Lemus 2009]

Protein in Burkholderia cepacia: acdS (B8R7S1) [Onofre-Lemus 2009]
Substrates and products in Burkholderia cepacia: 1-aminocyclopropane-1-carboxylate + H2O -> 2-oxobutanoate + NH3 [Onofre-Lemus 2009]
Cofactors in Burkholderia cepacia: pyridoxal 5'-phosphate [Onofre-Lemus 2009]
Names used in Burkholderia cepacia: ACC deaminase [Onofre-Lemus 2009]

Protein in Burkholderia stabilis: acdS (B8R7T9) [Onofre-Lemus 2009]
Substrates and products in Burkholderia stabilis: 1-aminocyclopropane-1-carboxylate + H2O -> 2-oxobutanoate + NH3 [Onofre-Lemus 2009]
Cofactors in Burkholderia stabilis: pyridoxal 5'-phosphate [Onofre-Lemus 2009]
Names used in Burkholderia stabilis: ACC deaminase [Onofre-Lemus 2009]

Protein in Burkholderia vietnamiensis: acdS (B8R7S9) [Onofre-Lemus 2009]
Substrates and products in Burkholderia vietnamiensis: 1-aminocyclopropane-1-carboxylate + H2O -> 2-oxobutanoate + NH3 [Onofre-Lemus 2009]
Cofactors in Burkholderia vietnamiensis: pyridoxal 5'-phosphate [Onofre-Lemus 2009]
Names used in Burkholderia vietnamiensis: ACC deaminase [Onofre-Lemus 2009]

Protein in Paraburkholderia caledonica: acdS (B8R7R9) [Onofre-Lemus 2009]
Substrates and products in Paraburkholderia caledonica: 1-aminocyclopropane-1-carboxylate + H2O -> 2-oxobutanoate + NH3 [Onofre-Lemus 2009]
Cofactors in Paraburkholderia caledonica: pyridoxal 5'-phosphate [Onofre-Lemus 2009]
Names used in Paraburkholderia caledonica: ACC deaminase [Onofre-Lemus 2009]

Protein in Paraburkholderia caribensis: acdS (B8R7T5) [Onofre-Lemus 2009]
Substrates and products in Paraburkholderia caribensis: 1-aminocyclopropane-1-carboxylate + H2O -> 2-oxobutanoate + NH3 [Onofre-Lemus 2009]
Cofactors in Paraburkholderia caribensis: pyridoxal 5'-phosphate [Onofre-Lemus 2009]
Names used in Paraburkholderia caribensis: ACC deaminase [Onofre-Lemus 2009]

Protein in Paraburkholderia fungorum: acdS (B8R7T6) [Onofre-Lemus 2009]
Substrates and products in Paraburkholderia fungorum: 1-aminocyclopropane-1-carboxylate + H2O -> 2-oxobutanoate + NH3 [Onofre-Lemus 2009]
Cofactors in Paraburkholderia fungorum: pyridoxal 5'-phosphate [Onofre-Lemus 2009]
Names used in Paraburkholderia fungorum: ACC deaminase [Onofre-Lemus 2009]

Protein in Paraburkholderia graminis: acdS (B8R7S2) [Onofre-Lemus 2009]
Substrates and products in Paraburkholderia graminis: 1-aminocyclopropane-1-carboxylate + H2O -> 2-oxobutanoate + NH3 [Onofre-Lemus 2009]
Cofactors in Paraburkholderia graminis: pyridoxal 5'-phosphate [Onofre-Lemus 2009]
Names used in Paraburkholderia graminis: ACC deaminase [Onofre-Lemus 2009]

Protein in Paraburkholderia kururiensis subsp. kururiensis: acdS (B8R7T7) [Onofre-Lemus 2009]
Substrates and products in Paraburkholderia kururiensis subsp. kururiensis: 1-aminocyclopropane-1-carboxylate + H2O -> 2-oxobutanoate + NH3 [Onofre-Lemus 2009]
Cofactors in Paraburkholderia kururiensis subsp. kururiensis: pyridoxal 5'-phosphate [Onofre-Lemus 2009]
Names used in Paraburkholderia kururiensis subsp. kururiensis: ACC deaminase [Onofre-Lemus 2009]

Protein in Paraburkholderia phenoliruptrix: acdS (B8R7S3) [Onofre-Lemus 2009]
Substrates and products in Paraburkholderia phenoliruptrix: 1-aminocyclopropane-1-carboxylate + H2O -> 2-oxobutanoate + NH3 [Onofre-Lemus 2009]
Cofactors in Paraburkholderia phenoliruptrix: pyridoxal 5'-phosphate [Onofre-Lemus 2009]
Names used in Paraburkholderia phenoliruptrix: ACC deaminase [Onofre-Lemus 2009]

References:
[Penrose 1997] Penrose, D.M.; Glick, B.R. Enzymes that regulate ethylene levels - 1-aminocyclopropane-1-carboxylic acid (ACC) deaminase, ACC synthase and ACC oxidase (1997), Indian J. Exp. Biol., 35, 1-17.
[Jacobson 1994] Jacobson, C.B.; Pasternak, J.J.; Glick, B.R. Partial purification and characterization of 1-aminocyclopropane-1-carboxylate deaminase from the plant growth promoting rhizobacterium Pseudomonas putida GR12-2 (1994), Can. J. Microbiol., 40, 1019-1025.
[Ma 2003b] Ma, W.; Guinel, F.C.; Glick, B.R. Rhizobium leguminosarum biovar viciae 1-aminocyclopropane-1-carboxylate deaminase promotes nodulation of pea plants (2003), Appl. Environ. Microbiol., 69, 4396-4402.
[Karthikeyan 2004] Karthikeyan, S.; Zhou, Q.; Zhao, Z.; Kao, C.L.; Tao, Z.; Robinson, H.; Liu, H.W.; Zhang, H. Structural analysis of Pseudomonas 1-aminocyclopropane-1-carboxylate deaminase complexes: insight into the mechanism of a unique pyridoxal-5-phosphate dependent cyclopropane ring-opening reaction (2004), Biochemistry, 43, 13328-13339.
[Sessitsch 2005] Sessitsch, A.; Coenye, T.; Sturz, A.V.; Vandamme, P.; Barka, E.A.; Salles, J.F.; Van Elsas, J.D.; Faure, D.; Reiter, B.; Glick, B.R.; Wang-Pruski, G.; Nowak, J. Burkholderia phytofirmans sp. nov., a novel plant-associated bacterium with plant-beneficial properties (2005), Int. J. Syst. Evol. Microbiol., 55, 1187-1192.
[Madhaiyan 2006] Madhaiyan, M.; Poonguzhali, S.; Ryu, J.; Sa, T. Regulation of ethylene levels in canola (Brassica campestris) by 1-aminocyclopropane-1-carboxylate deaminase-containing Methylobacterium fujisawaense (2006), Planta, 224, 268-278.
[Nonaka 2008] Nonaka, S.; Sugarawa, M.; Minamisawa, K.; Yuhashi, K.-i.; Ezura, H. 1-Aminocyclopropane-1-carboxylate deaminase enhances Agrobacterium tumefaciens-mediated gene transfer into plant cells (2008), Appl. Environ. Microbiol., 74, 2526-2528.
[Madhaiyan 2007a] Madhaiyan, M.; Kim, B.-Y.; Poonguzhali, S.; Kwon,S.-W.; Song, M.-H.; Ryu, J.-H.; Go, S.-J.; Koo, B.-S.; Sa, T.-M. Methylobacterium oryzae sp. nov., an aerobic, pink-pigmented, facultatively methylotrophic, 1-aminocyclopropane-1-carboxylate deaminase-producing bacterium isolated from rice (2007), Int. J. Syst. Evol. Microbiol., 57, 326-331.
[Madhaiyan 2007b] Madhaiyan, M.; Poonguzhali, S.; Sa, T. Characterization of 1-aminocyclopropane-1-carboxylate (ACC) deaminase containing Methylobacterium oryzae and interactions with auxins and ACC regulation of ethylene in canola (Brassica campestris) (2007), Planta, 226, 867-876.
[Onofre-Lemus 2009] Onofre-Lemus, J.; Hernandez-Lucas, I.; Girard, L.; Caballero-Mellado, J. ACC (1-aminocyclopropane-1-carboxylate) deaminase activity, a widespread trait in Burkholderia species, and its growth-promoting effect on tomato plants (2009), Appl. Environ. Microbiol., 75, 6581-6590.
[Chinnadurai 2009] Chinnadurai, C.; Balachandar, D.; Sundaram, S. Characterization of 1-aminocyclopropane-1-carboxylate deaminase producing methylobacteria from phyllosphere of rice and their role in ethylene regulation (2009), World J. Microbiol. Biotechnol., 25, 1403-1411.
[Thibodeaux 2011] Thibodeaux, C.J.; Liu, H.W. Mechanistic studies of 1-aminocyclopropane-1-carboxylate deaminase: characterization of an unusual pyridoxal 5-phosphate-dependent reaction (2011), Biochemistry, 50, 1950-1962.
[Singh 2012] Singh, N.; Kashyap, S. In silico identification and characterization of 1-aminocyclopropane-1-carboxylate deaminase from Phytophthora sojae (2012), J. Mol. Model., 18, 4101-4111.
[Nascimento 2014] Nascimento, F.; Rossi, M.; Soares, C.; McConkey, B.; Glick, B. New insights into 1-aminocyclopropane-1-carboxylate (ACC) deaminase phylogeny, evolution and ecological significance (2014), PLoS ONE, 9, e99168.
[Ekimova 2018] Ekimova, G.; Fedorov, D.; Tani, A.; Doronina, N.; Trotsenko, Y. Distribution of 1-aminocyclopropane-1-carboxylate deaminase and d-cysteine desulfhydrase genes among type species of the genus Methylobacterium (2018), Antonie van Leeuwenhoek, 111, 1723-1734 .
[Gao 2015] Gao, J.; Yuan, M.; Wang, X.; Qiu, T.; Li, J.; Liu, H.; Li, X.; Chen, J.; Sun, J. Variovorax guangxiensis sp. nov., an aerobic, 1-aminocyclopropane-1-carboxylate deaminase producing bacterium isolated from banana rhizosphere (2015), Antonie van Leeuwenhoek, 107, 65-72 .
[Jin 2016] Jin, Z.; Di Rienzi, S.C.; Janzon, A.; Werner, J.J.; Angenent, L.T.; Dangl, J.L.; Fowler, D.M.; Ley, R.E. Novel rhizosphere soil alleles for the enzyme 1-aminocyclopropane-1-carboxylate deaminase queried for function with an in vivo competition assay (2016), Appl. Environ. Microbiol., 82, 1050-1059 .
[Gontia-Mishra 2017] Gontia-Mishra, I.; Sapre, S.; Kachare, S.; Tiwari, S. Molecular diversity of 1-aminocyclopropane-1-carboxylate (ACC) deaminase producing PGPR from wheat (Triticum aestivum L.) rhizosphere (2017), Plant Soil, 414, 213-227 .
[Pramanik 2022] Pramanik, K.; Mandal, N.C. Structural heterogeneity assessment among the isoforms of fungal 1-aminocyclopropane-1-carboxylic acid (ACC) deaminase a comparative in silico perspective (2022), J. Genet. Eng. Biotechnol., 20, 18.